D-ribose degradation in Bacillus velezensis (strain DSM 23117 / BGSC 10A6 / LMG 26770 / FZB42) (Bacillus amyloliquefaciens subsp. plantarum)

Class: Carbohydrate metabolism

Sub-pathway: D-ribose 5-phosphate from beta-D-ribopyranose
Step 1 of 2: D-ribose pyranase, gene rbsD (RBAM_033100), UniProt A7Z9G4, EC 5.4.99.62
  beta-D-ribopyranose = beta-D-ribofuranose [RHEA:25432]
  Location: Cytoplasm
  Evidence for the pathway: by sequence model
